7-benzyloxyquinoline
Pan troglodytes, Comparative Toxicogenomics Database, MeSH C065956

Interactions in context:
- CYP3A4 protein results in increased oxidation of 7-benzyloxyquinoline (PMID 19299527)
